Reaction: H(+) (MNXM1) [side 1] + ADP (MNXM40333) [side 1] + 1,2-di-(9Z,12Z,15Z-octadecatrienoyl)-sn-glycero-3-phosphocholine (MNXM9575) [side 2] + phosphate (MNXM9) [side 1] = ATP (MNXM3) [side 1] + 1,2-di-(9Z,12Z,15Z-octadecatrienoyl)-sn-glycero-3-phosphocholine (MNXM9575) [side 1] + H2O (WATER) [side 1]
Mass and charge balanced. Transport between compartments.
Compounds:
- H(+) (MNXM1; mnx:PROTON), H, charge 1, SMILES [H+]
- ADP (MNXM40333; chebi:456216), C10H12N5O10P2, charge -3, SMILES NC1=NC=NC2=C1N=CN2[C@@H]1O[C@H](COP(=O)([O-])OP(=O)([O-])[O-])[C@@H](O)[C@H]1O
- 1,2-di-(9Z,12Z,15Z-octadecatrienoyl)-sn-glycero-3-phosphocholine (MNXM9575; chebi:86161), C44H76NO8P, charge 0, SMILES CC/C=C\C/C=C\C/C=C\CCCCCCCC(=O)OC[C@H](COP(=O)([O-])OCC[N+](C)(C)C)OC(=O)CCCCCCC/C=C\C/C=C\C/C=C\CC
- phosphate (MNXM9; chebi:43474), HO4P, charge -2, SMILES [H]OP(=O)([O-])[O-]
- ATP (MNXM3; chebi:30616), C10H12N5O13P3, charge -4, SMILES NC1=NC=NC2=C1N=CN2[C@@H]1O[C@H](COP(=O)([O-])OP(=O)([O-])OP(=O)([O-])[O-])[C@@H](O)[C@H]1O
- H2O (WATER; mnx:WATER), H2O, charge 0, SMILES [H]O[H]

The same reaction in each source database:
- ModelSEED: H2O [inside] + ATP [inside] + 1,2-(9Z,12Z,15Z-octadecatrienoyl)-sn-glycero-3-phosphocholine [inside] = ADP [inside] + Phosphate [inside] + H+ [inside] + 1,2-(9Z,12Z,15Z-octadecatrienoyl)-sn-glycero-3-phosphocholine [outside]

Names: Mg2+-ATPase; 3.6.3.1-RXN.ce.metaexp.1-183-2-183-SN-GLYCEROL-PHOSPHOCHOLINE_1-183-2-183-SN-GLYCEROL-PHOSPHOCHOLINE; ATP phosphohydrolase (phospholipid-flipping); aminophospholipid-transporting ATPase; flippase; phospholipid-translocating ATPase
EC numbers: 3.6.3.1 (Transferred entry: 7.6.2.1)
Source identifiers: ModelSEED rxn18189
MetaNetX MNXR174517
